A biochemical reaction

## Equation
ATP + D-Tagatopyranose 1-phosphate <=> ADP + D-Tagatose 1,6-bisphosphate

## Compounds
* ATP (C00002, C10H16N5O13P3)
* ADP (C00008, C10H15N5O10P2)
* D-Tagatose 1,6-bisphosphate (C03785, C6H14O12P2)
* D-Tagatopyranose 1-phosphate (C22459, C6H13O9P)

Name of this reaction: ATP:D-tagatopyranse-1-phosphate 6-phosphotransferase
KEGG reaction R12940

## Enzymes
* D-tagatose-1-phosphate kinase (EC 2.7.1.234)
